2,5-dichloro-2,5-cyclohexadiene-1,4-diol dehydrogenase 1
KEGG ortholog K15237
Symbol: linC
EC: 1.3.1.-

## Reactions catalysed
  2,5-Dichloro-2,5-cyclohexadiene-1,4-diol + NAD+ <=> 2,5-Dichlorohydroquinone + NADH + H+ (R05243)

## Pathways
  Chlorocyclohexane and chlorobenzene degradation (map00361)
  Metabolic pathways (map01100)
  Microbial metabolism in diverse environments (map01120)

## Cross-references
  GO: 0018502

## References
  Nagata Y et al. Complete analysis of genes and enzymes for gamma-hexachlorocyclohexane degradation in Sphingomonas paucimobilis UT26. J Ind Microbiol Biotechnol 23:380-390 (1999) doi:10.1038/sj/jim/2900736
  Kumari R et al. Cloning and characterization of lin genes responsible for the degradation of Hexachlorocyclohexane isomers by Sphingomonas paucimobilis strain B90. Appl Environ Microbiol 68:6021-8 (2002) doi:10.1128/AEM.68.12.6021-6028.2002
